Defective binding of RB1 mutants to E2F1,(E2F2, E2F3)

Organism: Homo sapiens
Source: Reactome R-HSA-9661069

Parent pathway: Aberrant regulation of mitotic G1/S transition in cancer due to RB1 defects

This pathway describes impaired binding of RB1 pocket domain mutants to activating E2Fs, E2F1, E2F2 and E2F3 (Templeton et al. 1991, Helin et al. 1993, Otterson et al. 1997, Ji et al. 2004).
References, PMID: 9342358, 8413249, 15469821, 1826560

Steps:

Step 1: Defective RB1 does not bind E2F1,(E2F2,E2F3)
Low penetrance germline RB1 mutants RB1 N480del and RB1 R661W, reported in retinoblastoma, localize to the nucleus but have >95% reduced binding to E2F1. These two mutations lie in the pocket region of RB1, N480del in the pocket domain A (amino acid residues 373 579) and R661W in the pocket domain B (amino acid residues 640 771). Binding of RB1 N480del and RB1 R661W to E2F2 and E2F3 has not been tested but is assumed to be affected like E2F1 binding (Otterson et al. 1997). RB1 T738_R775del mutant (also known as RB1 delEx22) is a cancer mutant that is generated by an in-frame deletion or by a splice site mutation, which both result in a mutant protein that lacks the amino acid sequence encoded by exon 22 of the RB1 gene. This mutant lacks a part of the pocket domain B and is unable to bind to the adenoviral oncoprotein E1A (Templeton et al. 1991). RB1 T738_R775del is not able to inhibit E2F1-mediate transcriptional transactivation (Helin et al. 1993) and is unable to bind to E2Fs (Ji et al. 2004).
RB1 R661Q mutant has been reported in cancer and is predicted to be pathogenic, but has not been functionally tested; it is annotated as a candidate based on its similarity with RB1 R661W.
RB1 C706F mutant, reported in lung and breast cancer, maps to the pocket domain B and shows a complete loss of binding to E2F1 (Otterson et al. 1997). Based on its similarity with RB1 C706F, RB1 C706Y mutant, reported in lung cancer, has been annotated as a candidate.
Another in-frame deletion mutant of RB1, RB1 I703_E737del (also known as RB1 delEx21) has been reported in several different cancer types. This mutant is generated by an in-frame deletion of exon 21 and is assumed to have impaired binding to E2Fs, due to its partially deleted pocket domain B. RB1 I703_E737del is annotated as a candidate for impaired binding to E2F1, E2F2 and E2F3.
Failed reaction: it does not take place, and no products form. Normal inputs: RB1 mutants (E2F binding) + E2F1,(E2F2,E2F3):TFDP1,TFDP2
Compartment: nucleoplasm
Inhibited by: p-T172-CDK4,p-T177-CDK6:CCND:CDKN1A,CDKN1B,(CDKN1C); p-T172-CDK4,p-T177-CDK6:CCND; (p-T172-CDK4,p-T177-CDK6:CCND:p-Y88-CDKN1B) (active unit: p-T172-CDK4,p-T177-CDK6:CCND) | Cyclin E:p-T160-CDK2
Where:
  RB1 mutants (E2F binding) = any of RB1 N480del, RB1 R661W, RB1 C706F, RB1 delEx22, RB1 R661Q, RB1 C706Y, RB1 delEx21
  RB1 N480del: with Deletion of residues 480 to 480
  RB1 delEx22: with Deletion of residues 738 to 775
  RB1 delEx21: with Deletion of residues 703 to 737
  E2F1,(E2F2,E2F3):TFDP1,TFDP2 = complex of E2F1,(E2F2,E2F3), TFDP1,TFDP2
  E2F1,(E2F2,E2F3) = any of E2F1, E2F2, E2F3
  TFDP1,TFDP2 = any of TFDP1, TFDP2
  p-T172-CDK4,p-T177-CDK6:CCND:CDKN1A,CDKN1B,(CDKN1C); p-T172-CDK4,p-T177-CDK6:CCND; (p-T172-CDK4,p-T177-CDK6:CCND:p-Y88-CDKN1B) = any of p-T172-CDK4,p-T177-CDK6:CCND:CDKN1A,CDKN1B,(CDKN1C), p-T177-CDK6:CCND, p-T172-CDK4:CCND, p-T172-CDK4,p-T177-CDK6:CCND:p-Y88-CDKN1B
  p-T172-CDK4,p-T177-CDK6:CCND:CDKN1A,CDKN1B,(CDKN1C) = complex of CDKN1A,CDKN1B,(CDKN1C), p-T172-CDK4,p-T177-CDK6:CCND
  CDKN1A,CDKN1B,(CDKN1C) = any of CDKN1A, CDKN1B, CDKN1C
  p-T172-CDK4,p-T177-CDK6:CCND = complex of p-T172-CDK4,p-T177-CDK6, CCND
  p-T172-CDK4,p-T177-CDK6 = any of p-T172-CDK4, p-T177-CDK6
  p-T172-CDK4: with O-phospho-L-threonine at 172
  p-T177-CDK6: with O-phospho-L-threonine at 177
  CCND = any of CCND1, CCND3, CCND2
  p-T177-CDK6:CCND = any of p-T177-CDK6:CCND1, p-T177-CDK6:CCND2, p-T177-CDK6:CCND3
  p-T177-CDK6:CCND1 = complex of p-T177-CDK6, CCND1
  p-T177-CDK6:CCND2 = complex of CCND2, p-T177-CDK6
  p-T177-CDK6:CCND3 = complex of p-T177-CDK6, CCND3
  p-T172-CDK4:CCND = any of p-T172-CDK4:CCND1, p-T172-CDK4:CCND2, p-T172-CDK4:CCND3
  p-T172-CDK4:CCND1 = complex of p-T172-CDK4, CCND1
  p-T172-CDK4:CCND2 = complex of CCND2, p-T172-CDK4
  p-T172-CDK4:CCND3 = complex of p-T172-CDK4, CCND3
  p-T172-CDK4,p-T177-CDK6:CCND:p-Y88-CDKN1B = complex of p-Y88-CDKN1B, p-T172-CDK4,p-T177-CDK6:CCND
  p-Y88-CDKN1B: with O4'-phospho-L-tyrosine at 88
  Cyclin E:p-T160-CDK2 = complex of p-T160-CDK2, Cyclin E
  p-T160-CDK2: with O-phospho-L-threonine at 160
  Cyclin E = any of CCNE1, CCNE2
References, PMID: 9342358, 8413249, 15469821, 1826560

Participating genes (17): CCND1, CCND2, CCND3, CCNE1, CCNE2, CDK2, CDK4, CDK6, CDKN1A, CDKN1B, CDKN1C, E2F1, E2F2, E2F3, RB1, TFDP1, TFDP2